# References for The Porin-Sphingomyelinase Fusion Protein, SpmT (SpmT) Family (TC 1.B.79)

Speer A., Sun J., Danilchanka O., Meikle V., Rowland JL., Walter K., Buck BR., Pavlenok M., Holscher C., Ehrt S. and Niederweis M. (2015). Surface hydrolysis of sphingomyelin by the outer membrane protein Rv0888 supports replication of Mycobacterium tuberculosis in macrophages. Mol Microbiol. 97(5):881-97.